Reaction catalysed:
- cyanidin 3-O-beta-D-glucoside + 1-O-(trans-sinapoyl)-beta-D-glucose = cyanidin 3,5-di-O-beta-D-glucoside + (E)-sinapate
Rhea reactions: cyanidin 3-O-beta-D-glucoside + 1-O-(trans-sinapoyl)-beta-D-glucose = cyanidin 3,5-di-O-beta-D-glucoside + (E)-sinapate (RHEA:35427)
Pathways recorded on its proteins:
- Pigment biosynthesis; anthocyanin biosynthesis (1)

Swiss-Prot proteins (1 in 1 organisms):
- Dianthus caryophyllus (Carnation) (Clove pink): AA5GT (E3W9M2)

This is EC 2.4.1.299, cyanidin 3-O-glucoside 5-O-glucosyltransferase (acyl-glucose).
Class: Transferases (EC 2.-.-.-) > Glycosyltransferases (EC 2.4.-.-) > Hexosyltransferases (EC 2.4.1.-)
Comments:
- Isolated from the plant Dianthus caryophyllus (carnation).
- Also acts on other anthocyanidins and with other acyl-glucose donors. cf. EC 2.4.1.298.
